Reaction: 4 Cytochromes-C-Reduced (MNXM537) + O2 (MNXM735438) = 4 Cytochromes-C (MNXM731583)
Not balanced or not checked.

The same reaction in each source database:
- ModelSEED: O2 + 4 Cytochromes-C-Reduced = 4 Cytochromes-C

Names: CYTOCHROME-C-OXIDASE-RXN; reac_255

Source identifiers: ModelSEED rxn30638
MetaNetX MNXR179316
